Subunit: SGO1
Organism: Homo sapiens

Complexes listed under this subunit:
1. mitotic cohesin complex: SGO2, SGO1 [Compleat; PMID 18084284]